# (R,R)-butanediol dehydrogenase / meso-butanediol dehydrogenase / diacetyl reductase
KEGG ortholog K00004
Symbol: BDH, butB
EC: 1.1.1.4, 1.1.1.-, 1.1.1.303

Reactions catalysed:
(R)-Acetoin + NAD+ <=> Diacetyl + NADH + H+ (R02855)
(R,R)-Butane-2,3-diol + NAD+ <=> (R)-Acetoin + NADH + H+ (R02946)
meso-2,3-Butanediol + NAD+ <=> (S)-Acetoin + NADH + H+ (R10504)

Pathways:
Butanoate metabolism (map00650)
Biosynthesis of secondary metabolites (map01110)

Functional classification:
Enzymes > 1. Oxidoreductases > 1.1  Acting on the CH-OH group of donors > 1.1.1  With NAD+ or NADP+ as acceptor > 1.1.1.4  (R,R)-butanediol dehydrogenase
Enzymes > 1. Oxidoreductases > 1.1  Acting on the CH-OH group of donors > 1.1.1  With NAD+ or NADP+ as acceptor > 1.1.1.303  diacetyl reductase [(R)-acetoin forming]

Genes in model organisms:
Saccharomyces cerevisiae (budding yeast): BDH1, BDH2
Bacillus subtilis subsp. subtilis 168: bdhA
Pseudomonas aeruginosa PAO1: PA4097, PA4153

Cross-references:
COG: COG1063
GO: 0000721 0052587

References:
Gonzalez E et al. Characterization of a (2R,3R)-2,3-butanediol dehydrogenase as the Saccharomyces cerevisiae YAL060W gene product. Disruption and induction of the gene. J Biol Chem 275:35876-85 (2000) doi:10.1074/jbc.M003035200
Garcia-Quintans N et al. Activation of the diacetyl/acetoin pathway in Lactococcus lactis subsp. lactis bv. diacetylactis CRL264 by acidic growth. Appl Environ Microbiol 74:1988-96 (2008) doi:10.1128/AEM.01851-07
